Regulatory networks model of GSL biosynthetic pathway in Arabidopsis accession Columbia
Omics-based identification of Arabidopsis Myb transcription factors regulating aliphatic glucosinolate biosynthesis. Masami Yokota Hirai, et al. Proc Natl Acad Sci U S A. 2007 Apr 10;104(15):6478-6483. PMC1849962, F5

Regulatory networks model of GSL biosynthetic pathway in Arabidopsis accession Columbia. PMG1/Myb28 and PMG2/Myb29 are positive regulators of aliphatic GSL biosynthesis, whereas ATR1/Myb34 positively regulates indole GSL formation. PMG1/Myb28 is the essential and sufficient master regulator and thus supports the basal production of aliphatic GSLs. PMG2/Myb29 is an accessory factor that plays a role in response to MeJA signaling. MeJA also induces the ATR1/Myb34 cascade. Sulfur deficiency represses the expression of all three Myb factors. Previously unidentified structural genes can be mapped in the aliphatic GSL biosynthetic pathway by the present study. MTG, methylthioalkyl GSL; MSOG, methylsulfinylalkyl GSL.

Text mining of the figure suggests these Homo sapiens genes: CBL, HLA-DRB1, F2, F11
